Caption: Post-translational modification involved in the regulation of dysregulated proteins by IPA. IPA scientists have manually mapped >800 biological signaling pathways and metabolic pathways, scoring the most relevant dysregulation pathways with experimental data in canonical pathways analysis. The Overlay and Path Designer tools personalize the editing and extension of the path. In addition, IPA’s unique z-score algorithm also covers the analysis of activation inhibition regulation of nearly 200 pathways to quickly identify relevant pathways with obvious imbalances. Sirtuin (NAD-dependent deacetylase) is involved in the process of protein deacetylation, which includes important processes, such as fatty acid metabolism. IPA, Ingenuity Pathway Analysis.
Paper: Association between different levels of lipid metabolism-related enzymes and fatty acid synthase in Wilms’ tumor. Xiaoqing Wang, et al. Int J Oncol. 2020 Feb;56(2):568-580. PMC6959468, F6
Pathway figure: Post-translational modification involved in the regulation of dysregulated proteins by IPA
